Fatty acid biosynthesis in Streptococcus equi subsp. zooepidemicus (strain MGCS10565)

Class: Lipid metabolism

Member: Beta-ketoacyl-[acyl-carrier-protein] synthase III, gene fabH (Sez_0406), UniProt B4U1B3, EC 2.3.1.180
  malonyl-[ACP] + acetyl-CoA + H(+) = 3-oxobutanoyl-[ACP] + CO2 + CoA [RHEA:12080]
  Location: Cytoplasm
  Evidence for the pathway: by sequence model
